Curated chemical-gene interactions, Comparative Toxicogenomics Database
Organism: Bos taurus

The compound binds to protein:
- ALB (PMID 19501542)
- INS (PMID 20236857)

Interactions in context:
- the compound inhibits the reaction [perhydroxyl radical results in decreased activity of ALPI protein] (PMID 17705259)
- the compound inhibits the reaction [Reactive Oxygen Species results in decreased activity of ALPI protein] (PMID 17705259)

Compound: mangiferin (MeSH C013592)
